RHEA:47276: 17beta-estradiol + reduced [NADPH--hemoprotein reductase] + O2 = 15alpha-hydroxy-17beta-estradiol + oxidized [NADPH--hemoprotein reductase] + H2O + H(+)

Left side:
- 17beta-estradiol [17β-estradiol]: CHEBI:16469; formula C18H24O2, charge 0; SMILES C[C@]12CC[C@@H]3c4ccc(O)cc4CC[C@H]3[C@@H]1CC[C@@H]2O
- reduced [NADPH--hemoprotein reductase]: GENERIC:11964; reactive part FMNH2 (CHEBI:57618)
- O2 [dioxygen]: CHEBI:15379; formula O2, charge 0; SMILES O=O
Right side:
- 15alpha-hydroxy-17beta-estradiol [15α-hydroxyestradiol]: CHEBI:87593; formula C18H24O3, charge 0; SMILES C[C@]12CC[C@@H]3c4ccc(O)cc4CC[C@H]3[C@@H]1[C@@H](O)C[C@@H]2O
- oxidized [NADPH--hemoprotein reductase]: GENERIC:11965; reactive part FMN (CHEBI:58210)
- H2O [water]: CHEBI:15377; formula H2O, charge 0; SMILES O
- H(+) [hydron]: CHEBI:15378; formula H, charge 1; SMILES [H+]
Reaction SMILES (left to right): [H][C@@]12CCC3=CC(O)=CC=C3[C@@]1([H])CC[C@]1(C)[C@@H](O)CC[C@@]21[H].CC1=C(C)C=C2C(=C1)NC1=C(NC(=O)NC1=O)N2C[C@H](O)[C@H](O)[C@H](O)COP(=O)([O-])[O-].O=O>>[H][C@@]12CCC3=CC(O)=CC=C3[C@@]1([H])CC[C@]1(C)[C@@H](O)C[C@H](O)[C@@]21[H].CC1=C(C)C=C2C(=C1)/N=C1/C(=O)[N-]C(=O)N=C1N2C[C@H](O)[C@H](O)[C@H](O)COP(=O)([O-])[O-].[H]O[H].[H+]
Status: approved, chemically balanced.

Enzymes curated in Swiss-Prot (12 proteins, 12 organisms):
- Homo sapiens (Human): CYP1A1, Cytochrome P450 1A1 (P04798; physiological direction left-to-right; experimental; PMID:12865317, PMID:15805301)
- Balaenoptera acutorostrata (Common minke whale) (Balaena rostrata): CYP1A1, Cytochrome P450 1A1 (Q3LFU0; physiological direction left-to-right; by similarity)
- Canis lupus familiaris (Dog) (Canis familiaris): CYP1A1, Cytochrome P450 1A1 (P56590; physiological direction left-to-right; by similarity)
- Cavia porcellus (Guinea pig): CYP1A1, Cytochrome P450 1A1 (Q06367; physiological direction left-to-right; by similarity)
- Felis catus (Cat) (Felis silvestris catus): CYP1A1, Cytochrome P450 1A1 (Q5KQT7; physiological direction left-to-right; by similarity)
- Macaca fascicularis (Crab-eating macaque) (Cynomolgus monkey): CYP1A1, Cytochrome P450 1A1 (P33616; physiological direction left-to-right; by similarity)
- Macaca mulatta (Rhesus macaque): CYP1A1, Cytochrome P450 1A1 (Q6GUR1; physiological direction left-to-right; by similarity)
- Mesocricetus auratus (Golden hamster): CYP1A1, Cytochrome P450 1A1 (Q00557; physiological direction left-to-right; by similarity)
- Mus musculus (Mouse): Cyp1a1, Cytochrome P450 1A1 (P00184; physiological direction left-to-right; by similarity)
- Oryctolagus cuniculus (Rabbit): CYP1A1, Cytochrome P450 1A1 (P05176; physiological direction left-to-right; by similarity)
- Ovis aries (Sheep): CYP1A1, Cytochrome P450 1A1 (P56591; physiological direction left-to-right; by similarity)
- Rattus norvegicus (Rat): Cyp1a1, Cytochrome P450 1A1 (P00185; physiological direction left-to-right; by similarity)

Literature: PMID:12865317
